INHBA-AS1 (Homo sapiens): relations recorded in Comparative Toxicogenomics Database

INHBA-AS1 is affected by aflatoxin B1 [PMID 27153756]; bisphenol A [PMID 31601247]; fulvestrant [PMID 31601247]; valproic acid [PMID 29154799].